Curated chemical-gene interactions, Comparative Toxicogenomics Database
Organism: Rattus norvegicus

The compound results in increased phosphorylation of protein:
- Creb1, Gsk3b, Prkaca (PMID 39233265)
- Akt1, Rps6kb1 (PMID 32489702)

The compound results in increased expression of protein:
- Nrf1, Ppargc1a, Tfam (PMID 39233265)
- Psmb8 (PMID 32489702)

Interactions in context:
- N-(2-(4-bromocinnamylamino)ethyl)-5-isoquinolinesulfonamide inhibits the reaction [the compound results in increased phosphorylation of AKT1 protein] (PMID 32489702, 39233265)
- N-(2-(4-bromocinnamylamino)ethyl)-5-isoquinolinesulfonamide inhibits the reaction [the compound results in increased phosphorylation of CREB1 protein] (PMID 39233265)
- N-(2-(4-bromocinnamylamino)ethyl)-5-isoquinolinesulfonamide inhibits the reaction [the compound results in increased phosphorylation of GSK3B protein] (PMID 39233265)
- N-(2-(4-bromocinnamylamino)ethyl)-5-isoquinolinesulfonamide inhibits the reaction [the compound results in increased expression of PSMB8 protein] (PMID 32489702)
- N-(2-(4-bromocinnamylamino)ethyl)-5-isoquinolinesulfonamide inhibits the reaction [the compound results in increased phosphorylation of RPS6KB1 protein] (PMID 32489702)

Effects on cell and tissue processes:
- the compound affects canonical glycolysis, in PC12 Cells (PMID 39233265)
- [the compound affects canonical glycolysis] which results in increased abundance of fructose-1,6-diphosphate, in PC12 Cells (PMID 39233265)
- [the compound affects canonical glycolysis] which results in increased abundance of Glucose-6-Phosphate, in PC12 Cells (PMID 39233265)
- [the compound affects canonical glycolysis] which results in increased abundance of Phosphoenolpyruvate, in PC12 Cells (PMID 39233265)
- [the compound affects canonical glycolysis] which results in increased abundance of Pyruvic Acid, in PC12 Cells (PMID 39233265)
- the compound inhibits the reaction [Oxidopamine results in decreased canonical glycolysis], in PC12 Cells (PMID 39233265)
- the compound inhibits the reaction [Oxidopamine results in increased cell death], in PC12 Cells (PMID 39233265)
- N-(2-(4-bromocinnamylamino)ethyl)-5-isoquinolinesulfonamide inhibits the reaction [the compound inhibits the reaction [Oxidopamine results in decreased cellular metabolic process]], in PC12 Cells (PMID 39233265)
- the compound inhibits the reaction [Oxidopamine results in decreased cellular metabolic process], in PC12 Cells (PMID 39233265)
- N-(2-(4-bromocinnamylamino)ethyl)-5-isoquinolinesulfonamide inhibits the reaction [the compound inhibits the reaction [Oxidopamine results in decreased mitochondrial DNA replication]], in PC12 Cells (PMID 39233265)
- the compound inhibits the reaction [Oxidopamine results in decreased mitochondrial DNA replication], in PC12 Cells (PMID 39233265)
- the compound results in increased mitochondrial DNA replication, in PC12 Cells (PMID 39233265)
- benzyloxycarbonylleucyl-leucyl-leucine aldehyde inhibits the reaction [the compound results in increased protein catabolic process], in PC12 Cells (PMID 32489702)
- N-(2-(4-bromocinnamylamino)ethyl)-5-isoquinolinesulfonamide inhibits the reaction [the compound results in increased protein catabolic process], in PC12 Cells (PMID 32489702)
- the compound results in increased protein catabolic process, in PC12 Cells (PMID 32489702)
- the compound inhibits the reaction [Oxidopamine affects regulation of mitochondrial membrane potential], in PC12 Cells, Mitochondria (PMID 39233265)
- the compound affects tricarboxylic acid cycle, in PC12 Cells (PMID 39233265)
- [the compound affects tricarboxylic acid cycle] which results in increased abundance of Acetyl Coenzyme A, in PC12 Cells (PMID 39233265)
- [the compound affects tricarboxylic acid cycle] which results in increased abundance of Citric Acid, in PC12 Cells (PMID 39233265)
- [the compound affects tricarboxylic acid cycle] which results in increased abundance of Ketoglutaric Acids, in PC12 Cells (PMID 39233265)
- [the compound affects tricarboxylic acid cycle] which results in increased abundance of Oxaloacetic Acid, in PC12 Cells (PMID 39233265)
- [the compound affects tricarboxylic acid cycle] which results in increased abundance of Succinic Acid, in PC12 Cells (PMID 39233265)

Compound: oxyphylla A (MeSH C000624958)
